Reaction class: C1c-C5a:*-*:C1b+C5a+O1a-C1b+C1c+O5a; C5a-C1c:*-*:C1c+C5a+O5a-C5a+C5a+O1a
KEGG reaction class RC03310 (atom-type changes at the reaction centre, the different atoms and the matched atoms)

Substrate-product pairs:
* (4S)-4-Hydroxy-5-phosphooxypentane-2,3-dione / 3-Hydroxy-5-phosphooxypentane-2,4-dione

Reactions:
* (4S)-4-Hydroxy-5-phosphooxypentane-2,3-dione <=> 3-Hydroxy-5-phosphooxypentane-2,4-dione (R10939)

Orthologs:
* (4S)-4-hydroxy-5-phosphonooxypentane-2,3-dione isomerase [EC:5.3.1.32] (K11530)
